(E)-4-hydroxy-3-methylbut 2-en-1-yl diphosphate (cpd29213) in ModelSEED biochemistry

formula C5H12O8P2, charge 0, mass 262.093

Formed in:
- H2O + 2 H+ + Isopentenyldiphosphate + NAD-P-OR-NOP <=> NADH-P-OR-NOP + (E)-4-hydroxy-3-methylbut 2-en-1-yl diphosphate (rxn27475, EC 1.17.1.2)
- H2O + NAD(P) + IPP <=> (E)-4-hydroxy-3-methylbut 2-en-1-yl diphosphate + NAD(P)H (rxn27478, EC 1.17.1.2)
- H2O + NADP + 2 H+ + Isopentenyldiphosphate <=> NADPH + (E)-4-hydroxy-3-methylbut 2-en-1-yl diphosphate (rxn38843, EC 1.17.1.2)
- H2O + NAD + 2 H+ + Isopentenyldiphosphate <=> NADH + (E)-4-hydroxy-3-methylbut 2-en-1-yl diphosphate (rxn38844, EC 1.17.1.2)